Kinase: Ephb1 (Eph receptor B1)
Species: Rattus norvegicus
Database: PhosphoSitePlus kinase-substrate dataset
Notation: residue and position, then seven residues on each side, with modifiable residues in lower case

Substrates (2):
- Sdc3 (syndecan 3): Y441 PDKQEEFyA______ (in vitro, human kinase)
- Caskin1 (CASK interacting protein 1): Y296 TKDYCNNyDLTSLNV in SH3_2 (in vivo, human kinase); Y336 TGNDRVGyFPSSLGE in SH3_2 (in vivo, human kinase)
